SynGO synapse annotation of Scn11a
GO-CAM causal activity model. Organism: Rattus norvegicus.
Rationale: Na channel that colocalizes with presynaptic proteins.. Experimental description: p.560: DRG/SC co-cultures were prepared as previously described (Medvedeva et al., 2008). In brief, newborn (postnatal days (P)0 -2) Sprague-Dawley rats were sacrificed according to a protocol approved by the University of Iowa -- Highlighted 10 May 2017

Annotated activities:
1. activity of Scn11a [PMID 19162133]
   occurs in: presynaptic membrane (part of glutamatergic synapse (part of dorsal root ganglion)) [PMID 19162133]

Gene products: Scn11a